RK-287107
Type: synthetic organic

Targets:
tankyrase [TNKS] (inhibitor, inhibition; pIC50 7.8; human; PMID 30238564)
tankyrase 2 [TNKS2] (inhibitor, inhibition; pIC50 8.0; human; PMID 30238564)